Biotransformation rule bt0425: Saccharin -> Catechol (EAWAG-BBD)

Aerobic Likelihood: Neutral
EAWAG-BBD Reaction(s):
- Saccharin (O=C1NS(=O)(=O)c2ccccc12) + NADH + O2 + H+ + 3H+ + 3[O] => Catechol (Oc1ccccc1O) + NAD+ + CO2 + SO42- + NH4+; catalysed by saccharin dioxygenase (EC 1.14.12.-); via [3,7-dihydroxydihydro-1,2-benzisothiazol-3(2H)-one 1,1-dioxide]; reference: Schleheck D, Cook AM. Arch Microbiol (2003) 179(3): 191-6.
Comments:
This rule handles dioxygenation and subsequent oxidation of saccharin resulting in the formation of catechol with release of sulfate, ammonium, and carbon dioxide (Schleheck and Cook, 2003).
Enzymes whose known reactions match this rule in silico (enviLink): saccharin dioxygenase (EC 1.14.12.-).